Pathway figure: Shaping the mammalian auditory sensory organ by the planar cell polarity pathway
Paper: Shaping the mammalian auditory sensory organ by the planar cell polarity pathway. Michael Kelly, et al. Int J Dev Biol. ;51(0):535-547. PMC4158833, F4
Text mining of the figure suggests these Homo sapiens genes: VANGL2, PTK7, DVL1, ANKRD6

Caption: The establishment of PCP across the organ of Corti requires a three-tiered regulation: (1) upstream factors for directional information along the mediolateral axis of the cochlea; (2) core PCP proteins form polarized complexes along the mediolateral axis of the cochlea; (3) unknown cellular mediators link polarized core PCP complexes to the machinery that builds the “V”-shaped stereocilia in individual hair cells and orient the vertices of the “V”-shaped stereocilia toward the periphery of the spiraling cochlea, establishing uniformly oriented stereocilia across the organ of Corti. The identity and the role of the upstream factors were hypothesized; and the role of Pk and Ankrd6/Diversin in inner ear was hypothesized based on their role in PCP signaling in Drosophila and in CE in zebrafish. Several core PCP proteins are observed at the boundaries between supporting cells and between hair cells and supporting cells in a polarized manner along the mediolateral axis of the cochlea. Their localization to one or both cells at the boundaries has not been determined unequivocally.
